Antigen processing-Cross presentation

Organism: Homo sapiens
Source: Reactome R-HSA-1236975; GO: antigen processing and presentation of exogenous peptide antigen via MHC class I (GO:0042590)

MHC class I molecules generally present peptide antigens derived from proteins synthesized by the cell itself to CD8+ T cells. However, in some circumstances, antigens from extracellular environment can be presented on MHC class I to stimulate CD8+ T cell immunity, a process termed cross-presentation (Rock & Shen. 2005). Cross-presentation/cross-priming is the ability of antigen presenting cells (APCs) to present exogenous antigens on MHC class I molecules to CD8+ T lymphocytes. Among all the APCs, dendritic cells (DC) are the dominant antigen cross presenting cell types in vivo, although macrophages and B cells appear to cross present model antigens in vitro with a low degree of efficiency (Amigorena & Savina. 2010, Ackermann & Peter Cresswell. 2004). Compared to macrophages, DCs have low levels of lysosomal proteases and exhibit limited lysosomal degradation (Delamarre et al. 2005). This limited proteolysis of internalized antigens by DCs might contribute to their high efficiency for cross-presentation (Monua & Trombetta. 2007). APCs acquire the exogenous antigens through endocytic mechanisms, especially phagosomes for particulate/cell-associated antigens and endosomes for soluble protein antigens. There does not seem to be a unique pathway for cross-presentation but rather different potential mechanisms of cross-presentation have been proposed. These proposed pathways can be classified according to the location where two key events occur: 1) processing of the antigenic protein and 2) loading of the processed peptide on to MHC I molecule (Blanchard & Shastri. 2010). Based on the requirement for TAP and cytosolic proteases two mechanisms have been described, a cytosolic pathway (TAP-dependent and proteasome-dependent) or a vacuolar pathway (TAP- and proteasome-independent) (Blanchard & Shastri. 2010, Amigorena & Savina. 2010). Regarding peptide-loading, MHC I could be loaded in the ER or in the phagosome and recycled to cell surface (Blanchard & Shastri. 2010). Exogenous soluble antigens are cross-presented by dendritic cells, albeit with lower efficiency than for particulate substrates. Soluble antigens destined for cross-presentation are taken up by distinct endocytosis mechanisms which route them into stable early endosomes and then to the cytoplasm for proteasomal degradation and peptide loading. The outcome of the cross-presentation can be either tolerance or immunity (Rock & Shen. 2005).
Evidence (PubMed): 16181333, 17157489, 15761154, 16181335, 19218463, 20171863

Part of: Class I MHC mediated antigen processing & presentation
Child pathways:
- Endosomal/Vacuolar pathway
- ER-Phagosome pathway
- Cross-presentation of soluble exogenous antigens (endosomes)
- Cross-presentation of particulate exogenous antigens (phagosomes)

Genes (sub-pathways included) (99): ADRM1, B2M, BTK, CALR, CD14, CD207, CD36, CHUK, CTSL, CTSS, CTSV, CYBA, CYBB, FCGR1A, FCGR1BP, FGA, FGB, FGG, HLA-A, HLA-B, HLA-C, HLA-E, HLA-F, HLA-G, HLA-H, HMGB1, IKBKB, IKBKG, ITGAV, ITGB5, LNPEP, LY96, MRC1, MRC2, MYD88, NCF1, NCF2, NCF4, PDIA3, PSMA1, PSMA2, PSMA3, PSMA4, PSMA5, PSMA6, PSMA7, PSMB1, PSMB10, PSMB2, PSMB3, PSMB4, PSMB5, PSMB6, PSMB7, PSMB8, PSMB9, PSMC1, PSMC2, PSMC3, PSMC4, PSMC5, PSMC6, PSMD1, PSMD11, PSMD12, PSMD13, PSMD14, PSMD2, PSMD3, PSMD6, PSMD7, PSMD8, PSME1, PSME2, RPS27A, S100A1, S100A8, S100A9, SEC22B, SEC61A1, SEC61A2, SEC61B, SEC61G, SEM1, SNAP23, STX4, TAP1, TAP2, TAPBP, TIRAP, TLR1, TLR2, TLR4, TLR6, UBA52, UBB, UBC, VAMP3, VAMP8
Neisseria meningitidis MC58 genes: porB
Chlamydia trachomatis D/UW-3/CX genes: mip